A KEGG ortholog group

Reactions catalysed
- Long-chain acyl-CoA + Long-chain alcohol <=> CoA + Wax ester (R13459)

Pathways
- Cutin, suberine and wax biosynthesis (map00073)
- Biosynthesis of secondary metabolites (map01110)

Functional classification
- Enzymes > 2. Transferases > 2.3  Acyltransferases > 2.3.1  Transferring groups other than aminoacyl groups > 2.3.1.75  this ortholog

Name of this ortholog: long-chain-alcohol O-fatty-acyltransferase
KEGG ortholog K28799
EC: 2.3.1.75

Genes in model organisms
- Arabidopsis thaliana (thale cress): AT1G34490, AT1G34500, AT1G34520, AT5G51420, AT5G55320, AT5G55330, AT5G55340, AT5G55350, AT5G55360, AT5G55370, AT5G55380
- Oryza sativa japonica (Japanese rice): 107278600, 4329278, 4336191

Cross-references
- GO: 0047196

References
- Lardizabal KD et al. Purification of a jojoba embryo wax synthase, cloning of its cDNA, and production of high levels of wax in seeds of transgenic arabidopsis. Plant Physiol 122:645-55 (2000) PMID:10712527
